Ethanol (part 4 of 16)
Mus musculus, Comparative Toxicogenomics Database, MeSH D000431

- Ethanol inhibits the reaction [Iron Carbonyl Compounds results in increased expression of BMP6 mRNA] (PMID 24746831)
- Ethanol inhibits the reaction [Iron Carbonyl Compounds results in increased expression of BMP6 protein] (PMID 24746831)
- Quercetin inhibits the reaction [Ethanol results in decreased expression of BMP6 mRNA] (PMID 24746831)
- Quercetin inhibits the reaction [Ethanol results in decreased expression of BMP6 protein] (PMID 24746831)
- Quercetin promotes the reaction [Ethanol inhibits the reaction [Iron Carbonyl Compounds results in increased expression of BMP6 mRNA]] (PMID 24746831)
- Ethanol affects the expression of and affects the splicing of BMPR2 mRNA (PMID 30319688)
- Dactinomycin inhibits the reaction [Ethanol results in increased expression of BNIP3 protein] (PMID 24095927)
- FOXO3 gene mutant form inhibits the reaction [Ethanol results in increased expression of BNIP3 mRNA] (PMID 24095927)
- BRCA1 gene mutant form promotes the reaction [Ethanol results in increased phosphorylation of H2AX protein] (PMID 26629949)
- BRCA1 gene mutant form results in increased susceptibility to Ethanol (PMID 26629949)
- [BRCA1 gene mutant form results in increased susceptibility to Ethanol] which results in increased abundance of 8-Hydroxy-2'-Deoxyguanosine (PMID 26629949)
- [BRCA1 gene mutant form results in increased susceptibility to Ethanol] which results in increased phosphorylation of H2AX protein (PMID 26629949)
- Ethanol affects the expression of and affects the splicing of BRD2 mRNA (PMID 30319688)
- Ethanol affects the expression of and affects the splicing of BRSK1 mRNA (PMID 30319688)
- [Carbon Tetrachloride co-treated with Ethanol] results in increased expression of BSG mRNA (PMID 30517762)
- AM 251 inhibits the reaction [Ethanol results in increased expression of BTG2 mRNA] (PMID 28095641)
- BTG2 protein affects the reaction [Ethanol results in increased expression of BTG2 mRNA] (PMID 28095641, 28095641)
- BTG2 protein affects the reaction [Ethanol results in increased expression of CYP27A1 mRNA] (PMID 28095641)
- BTG2 protein affects the reaction [Ethanol results in increased expression of CYP7A1 mRNA] (PMID 28095641)
- BTG2 protein affects the reaction [Ethanol results in increased expression of CYP8B1 mRNA] (PMID 28095641)
- BTG2 protein affects the reaction [Ethanol results in increased expression of YY1 mRNA] (PMID 28095641)
- Melatonin inhibits the reaction [Ethanol results in increased expression of BTG2 protein] (PMID 28095641)
- MIR497 mRNA inhibits the reaction [Ethanol results in increased expression of BTG2 protein] (PMID 28095641)
- Ethanol affects the expression of and affects the splicing of C2CD2L mRNA (PMID 30319688)
- [Carbon Tetrachloride co-treated with Ethanol] results in increased expression of C3AR1 mRNA (PMID 30517762)
- [Carbon Tetrachloride co-treated with Ethanol] results in increased expression of C5AR1 mRNA (PMID 30517762)
- [Carbon Tetrachloride co-treated with Ethanol] results in decreased expression of C6 mRNA (PMID 30517762)
- Ethanol affects the expression of and affects the splicing of CACNA1A mRNA (PMID 30319688)
- ferrostatin-1 inhibits the reaction [Ethanol results in decreased expression of CACNA1C mRNA] (PMID 34864093)
- Ethanol affects the expression of and affects the splicing of CACNA2D2 mRNA (PMID 30319688)
- Ethanol affects the expression of and affects the splicing of CACNB1 mRNA (PMID 30319688)
- Ethanol affects the expression of and affects the splicing of CACNG2 mRNA (PMID 30319688)
- Ethanol affects the expression of and affects the splicing of CADM1 mRNA (PMID 30319688)
- CALCA protein affects the reaction [Capsaicin results in decreased susceptibility to Ethanol] (PMID 18054007)
- [Capsaicin co-treated with Ethanol] results in increased expression of CALCA protein (PMID 18054007)
- [Sodium Chloride co-treated with Ethanol] results in increased expression of CALCA protein (PMID 18054007)
- Ethanol affects the expression of and affects the splicing of CALM1 mRNA (PMID 30319688)
- Ethanol affects the expression of and affects the splicing of CALM2 mRNA (PMID 30319688)
- Ethanol affects the expression of and affects the splicing of CALU mRNA (PMID 30319688)
- Ethanol affects the expression of and affects the splicing of CAMK2A mRNA (PMID 30319688)
- Ethanol affects the expression of and affects the splicing of CAMK2B mRNA (PMID 30319688)
- Ethanol affects the expression of and affects the splicing of CAMK4 mRNA (PMID 30319688)
- [Carbon Tetrachloride co-treated with Ethanol] results in increased expression of CAMP mRNA (PMID 30517762)
- Ethanol affects the expression of and affects the splicing of CAMTA2 mRNA (PMID 30319688)
- Ethanol affects the expression of and affects the splicing of CAP2 mRNA (PMID 30319688)
- Ethanol affects the expression of and affects the splicing of CAPZA2 mRNA (PMID 30319688)
- [Carbon Tetrachloride co-treated with Ethanol] results in decreased expression of CAR1 mRNA (PMID 30517762)
- CARTPT gene mutant form results in increased susceptibility to Ethanol (PMID 22823101)
- Ethanol affects the expression of and affects the splicing of CASKIN1 mRNA (PMID 30319688)
- acanthoic acid inhibits the reaction [Ethanol results in increased expression of CASP1 mRNA] (PMID 28964808)
- allyl sulfide inhibits the reaction [[ethylene dichloride co-treated with Ethanol] results in increased expression of CASP1 protein] (PMID 37150348)
- diallyl disulfide inhibits the reaction [[Ethanol co-treated with Lipopolysaccharides] results in increased expression of CASP1 protein] (PMID 35526736)
- diallyl disulfide inhibits the reaction [[Ethanol co-treated with Lipopolysaccharides] results in increased expression of CASP1 protein modified form] (PMID 35526736)
- diallyl disulfide inhibits the reaction [Ethanol results in increased expression of CASP1 protein] (PMID 35526736)
- diallyl disulfide inhibits the reaction [Ethanol results in increased expression of CASP1 protein modified form] (PMID 35526736)
- [Ethanol co-treated with Lipopolysaccharides] results in increased expression of CASP1 protein (PMID 35526736)
- [Ethanol co-treated with Lipopolysaccharides] results in increased expression of CASP1 protein modified form (PMID 35526736)
- [ethylene dichloride co-treated with Ethanol] results in increased expression of CASP1 protein (PMID 37150348)
- Cimetidine inhibits the reaction [Ethanol results in increased expression of CASP12 protein] (PMID 27983966)
- Drugs, Chinese Herbal inhibits the reaction [Ethanol results in increased expression of CASP12 protein] (PMID 27983966)
- Hydralazine inhibits the reaction [Ethanol results in increased cleavage of CASP12 protein] (PMID 28119953)
- 1-(quinoxalin-6-ylcarbonyl)piperidine inhibits the reaction [Ethanol results in increased cleavage of CASP3 protein] (PMID 35181401)
- [Bicuculline co-treated with Ethanol] results in increased cleavage of CASP3 protein (PMID 29044621)
- Calcitriol inhibits the reaction [Ethanol results in increased activity of CASP3 protein] (PMID 22892342)
- Cimetidine inhibits the reaction [Ethanol results in increased expression of CASP3 protein] (PMID 27983966)
- dioscin inhibits the reaction [Ethanol results in increased expression of CASP3 protein] (PMID 24146112)
- diphenyleneiodonium inhibits the reaction [Ethanol results in increased activity of CASP3 protein] (PMID 20026259)
- Drugs, Chinese Herbal inhibits the reaction [Ethanol results in increased expression of CASP3 protein] (PMID 27983966)
- Ethanol results in increased cleavage of and results in increased activity of CASP3 protein (PMID 15977640, 22497828, 23994065)
- Ethanol results in increased expression of and results in increased activity of CASP3 protein (PMID 29800586)
- Ethanol results in increased expression of and results in increased cleavage of CASP3 mRNA (PMID 35639301)
- friedelin inhibits the reaction [Ethanol results in increased expression of CASP3 protein] (PMID 37939858)
- gamma-Aminobutyric Acid inhibits the reaction [Ethanol results in increased cleavage of CASP3 protein] (PMID 29044621)
- glutinol inhibits the reaction [Ethanol results in increased expression of CASP3 protein] (PMID 37939858)
- MAPK14 protein promotes the reaction [Ethanol results in increased expression of CASP3 protein modified form] (PMID 27270636)
- Memantine inhibits the reaction [Ethanol results in increased expression of and results in increased activity of CASP3 protein] (PMID 29800586)
- Muscimol inhibits the reaction [Ethanol results in increased cleavage of CASP3 protein] (PMID 29044621)
- Pentoxifylline inhibits the reaction [Ethanol results in increased activity of CASP3 protein] (PMID 16317704)
- Roscovitine inhibits the reaction [Ethanol results in increased cleavage of CASP3 protein] (PMID 30143782)
- SIAH1 protein promotes the reaction [Ethanol results in increased expression of CASP3 protein modified form] (PMID 27270636)
- sodium propionate inhibits the reaction [Ethanol results in increased expression of and results in increased cleavage of CASP3 mRNA] (PMID 35639301)
- Starch inhibits the reaction [Ethanol results in increased expression of CASP3 protein] (PMID 28849987)
- sulforaphane inhibits the reaction [Ethanol results in increased expression of CASP3 protein modified form] (PMID 29069573)
- tetrakis(N-methyl-4-pyridiniumyl)porphine manganese(III) complex inhibits the reaction [Ethanol results in increased cleavage of and results in increased activity of CASP3 protein] (PMID 22497828)
- tetrakis(N-methyl-4-pyridiniumyl)porphine manganese(III) complex inhibits the reaction [Ethanol results in increased cleavage of CASP3 protein] (PMID 28962519)
- TLR4 gene mutant form inhibits the reaction [Ethanol results in increased activity of CASP3 protein] (PMID 23500890)
- Zinc inhibits the reaction [Ethanol results in increased expression of CASP3 mRNA] (PMID 27033740)
- sodium propionate inhibits the reaction [Ethanol results in increased expression of CASP8 mRNA] (PMID 35639301)
- dioscin inhibits the reaction [Ethanol results in increased expression of CASP9 protein] (PMID 24146112)
- Acetylcysteine inhibits the reaction [Ethanol results in decreased activity of CAT protein] (PMID 19853593)
- Anacardic Acids inhibits the reaction [Ethanol results in decreased activity of CAT protein] (PMID 19853593)
- [Betaine co-treated with Choline co-treated with Folic Acid co-treated with Methionine co-treated with Vitamin B 12 co-treated with Zinc Sulfate co-treated with Ethanol] results in increased activity of CAT protein (PMID 20118189)
- boldine inhibits the reaction [[Ethanol co-treated with Hydrochloric Acid] results in increased activity of CAT protein] (PMID 32531310)
- CAT protein inhibits the reaction [Ethanol results in increased abundance of Reactive Oxygen Species] (PMID 19280452)
- CAT protein inhibits the reaction [Ethanol results in increased expression of CCN2 mRNA] (PMID 19280452)
- CAT protein inhibits the reaction [Ethanol results in increased expression of CCN2 protein] (PMID 19280452)
- [Dietary Fats co-treated with Cholesterol, Dietary co-treated with Dietary Sucrose co-treated with Fructose co-treated with Ethanol] results in decreased expression of CAT protein (PMID 37271273)
- [Ethanol co-treated with Hydrochloric Acid] results in increased activity of CAT protein (PMID 32531310)
- [Ethanol co-treated with Lipopolysaccharides co-treated with Silymarin] results in decreased activity of CAT protein (PMID 37860953)
- [Ethanol co-treated with Lipopolysaccharides] results in decreased activity of CAT protein (PMID 37860953)
- Ethanol results in decreased expression of and results in decreased activity of CAT protein (PMID 39988212)
- Ethanol results in increased expression of and results in increased activity of CAT protein (PMID 23994065)
- [lard co-treated with Ethanol co-treated with High Fructose Corn Syrup] results in increased activity of CAT protein (PMID 37023972)
- m-trifluoromethyl-diphenyl diselenide inhibits the reaction [[lard co-treated with Ethanol co-treated with High Fructose Corn Syrup] results in increased activity of CAT protein] (PMID 37023972)
- NFE2L2 gene mutant form inhibits the reaction [Ethanol results in increased expression of CAT mRNA] (PMID 34116071)
- Omeprazole inhibits the reaction [Ethanol results in decreased activity of CAT protein] (PMID 28849987)
- Plant Extracts inhibits the reaction [Ethanol results in decreased activity of CAT protein] (PMID 28797650)
- platycodin D inhibits the reaction [Ethanol results in decreased activity of CAT protein] (PMID 25927324)
- Resveratrol inhibits the reaction [Ethanol results in decreased activity of CAT protein] (PMID 21086752)
- Silymarin inhibits the reaction [Ethanol results in decreased activity of CAT protein] (PMID 28797650)
- Starch inhibits the reaction [Ethanol results in decreased activity of CAT protein] (PMID 28849987)
- taraxerone inhibits the reaction [Ethanol results in decreased expression of CAT protein] (PMID 22554647)
- Vitamin E inhibits the reaction [Ethanol results in decreased activity of CAT protein] (PMID 21086752)
- Zanamivir inhibits the reaction [Ethanol results in decreased expression of and results in decreased activity of CAT protein] (PMID 39988212)
- Zinc inhibits the reaction [Ethanol results in decreased activity of CAT protein] (PMID 19637192)
- [Carbon Tetrachloride co-treated with Ethanol] results in decreased expression of CAV1 mRNA (PMID 30517762)
- Ethanol affects the expression of and affects the splicing of CC2D1A mRNA (PMID 30319688)
- Ethanol affects the expression of and affects the splicing of CCDC92 mRNA (PMID 30319688)
- Ethanol affects the expression of and affects the splicing of CCDC97 mRNA (PMID 30319688)
- Cannabidiol inhibits the reaction [Ethanol results in increased expression of CCL2 mRNA] (PMID 28935932)
- Dexmedetomidine inhibits the reaction [Ethanol results in increased expression of CCL2 mRNA] (PMID 31954762)
- Ethanol results in increased expression of and results in increased secretion of CCL2 protein (PMID 29317476)
- [Fructose co-treated with Ethanol] results in increased expression of CCL2 mRNA (PMID 26858005)
- [[INS protein co-treated with 1-Methyl-3-isobutylxanthine co-treated with Dexamethasone] affects the susceptibility to Ethanol] which results in increased secretion of CCL2 protein (PMID 32171850)
- N-(oxo-5,6-dihydrophenanthridin-2-yl)-N,N-dimethylacetamide hydrochloride inhibits the reaction [Ethanol results in increased expression of and results in increased secretion of CCL2 protein] (PMID 29317476)
- olaparib inhibits the reaction [Ethanol results in increased expression of CCL2 protein] (PMID 29317476)
- RIPK3 protein affects the reaction [Ethanol results in increased expression of CCL2 protein] (PMID 26769846)
- Rosiglitazone inhibits the reaction [Ethanol results in increased expression of CCL2 mRNA] (PMID 22173916)
- rucaparib inhibits the reaction [Ethanol results in increased expression of CCL2 protein] (PMID 29317476)
- 5-aminoisoquinolinone inhibits the reaction [Ethanol results in increased expression of CCL3 mRNA] (PMID 27984176)
- [Carbon Tetrachloride co-treated with Ethanol] results in increased expression of CCL3 mRNA (PMID 30517762)
- [Ethanol co-treated with Carbon Tetrachloride co-treated with 4-O-methylhonokiol] results in increased expression of CCL3 mRNA (PMID 28689299)
- Ethanol inhibits the reaction [Poly I-C results in increased expression of CCL3 protein] (PMID 19500611)
- N-(oxo-5,6-dihydrophenanthridin-2-yl)-N,N-dimethylacetamide hydrochloride inhibits the reaction [Ethanol results in increased expression of CCL3 mRNA] (PMID 27984176)
- PARP1 protein affects the reaction [Ethanol results in increased expression of CCL3 mRNA] (PMID 27984176)
- [Zinc deficiency co-treated with Ethanol] results in increased expression of CCL3 mRNA (PMID 24155903)
- [Carbon Tetrachloride co-treated with Ethanol] results in increased expression of CCL4 mRNA (PMID 30517762)
- Ethanol inhibits the reaction [Poly I-C results in increased expression of CCL4 protein] (PMID 19500611)
- [Carbon Tetrachloride co-treated with Ethanol] results in increased expression of CCL6 mRNA (PMID 30517762)
- [Carbon Tetrachloride co-treated with Ethanol] results in increased expression of CCL7 mRNA (PMID 30517762)
- CCN1 protein inhibits the reaction [pterostilbene inhibits the reaction [Ethanol results in increased expression of CDKN1A protein]] (PMID 34405320)
- CCN1 protein inhibits the reaction [pterostilbene inhibits the reaction [Ethanol results in increased expression of CDKN2A protein]] (PMID 34405320)
- CCN1 protein inhibits the reaction [pterostilbene inhibits the reaction [Ethanol results in increased expression of H2AX protein modified form]] (PMID 34405320)
- CCN1 protein inhibits the reaction [pterostilbene inhibits the reaction [Ethanol results in increased expression of HMGA1 protein]] (PMID 34405320)
- CCN1 protein inhibits the reaction [pterostilbene inhibits the reaction [Ethanol results in increased expression of IL1A mRNA]] (PMID 34405320)
- CCN1 protein inhibits the reaction [pterostilbene inhibits the reaction [Ethanol results in increased expression of IL6 mRNA]] (PMID 34405320)
- pterostilbene inhibits the reaction [Ethanol results in increased expression of CCN1 protein] (PMID 34405320)
- allyl sulfide inhibits the reaction [Ethanol results in increased expression of CCN2 mRNA] (PMID 19280452)
- allyl sulfide inhibits the reaction [Ethanol results in increased expression of CCN2 protein] (PMID 19280452)
- [Ethanol co-treated with Thioacetamide] results in increased expression of CCN2 mRNA (PMID 21863215)
- [Ethanol results in increased expression of CCN2 protein] which results in increased abundance of Acetaldehyde (PMID 19280452)
- Fomepizole inhibits the reaction [Ethanol results in increased expression of CCN2 mRNA] (PMID 19280452)
- Fomepizole inhibits the reaction [Ethanol results in increased expression of CCN2 protein] (PMID 19280452)
- Vitamin D inhibits the reaction [Ethanol results in increased expression of CCN2 mRNA] (PMID 19280452)
- Vitamin D inhibits the reaction [Ethanol results in increased expression of CCN2 protein] (PMID 19280452)
- NR1H4 gene mutant form inhibits the reaction [Ethanol results in increased expression of CCND1 mRNA] (PMID 25460735)
- Ethanol affects the expression of and affects the splicing of CCNG1 mRNA (PMID 30319688)
- [Carbon Tetrachloride co-treated with Ethanol] results in increased expression of CCR1 mRNA (PMID 30517762)
- 5-aminoisoquinolinone inhibits the reaction [Ethanol results in increased expression of CCR2 mRNA] (PMID 27984176)
- [Ethanol co-treated with Dietary Fats co-treated with 5-aminoisoquinolinone] results in decreased expression of CCR2 mRNA (PMID 27984176)
- [Ethanol co-treated with Dietary Fats co-treated with N-(oxo-5,6-dihydrophenanthridin-2-yl)-N,N-dimethylacetamide hydrochloride] results in decreased expression of CCR2 mRNA (PMID 27984176)
- [Ethanol co-treated with Dietary Fats co-treated with olaparib] results in decreased expression of CCR2 mRNA (PMID 27984176)
- N-(oxo-5,6-dihydrophenanthridin-2-yl)-N,N-dimethylacetamide hydrochloride inhibits the reaction [Ethanol results in increased expression of CCR2 mRNA] (PMID 27984176)
- PARP1 protein affects the reaction [Ethanol results in increased expression of CCR2 mRNA] (PMID 27984176)
- Ethanol affects the expression of and affects the splicing of CCT5 mRNA (PMID 30319688)
- [Carbon Tetrachloride co-treated with Ethanol] results in increased expression of CD109 mRNA (PMID 30517762)
- CD14 gene mutant form results in decreased susceptibility to Ethanol (PMID 21309947)
- [CD14 protein results in increased susceptibility to Lipopolysaccharides] which affects the susceptibility to Ethanol (PMID 21266194)
- [Carbon Tetrachloride co-treated with Ethanol] results in decreased expression of CD163 mRNA (PMID 30517762)
- [Fructose co-treated with Ethanol] results in increased expression of CD163 mRNA (PMID 26858005)
- [Carbon Tetrachloride co-treated with Ethanol] results in increased expression of CD300LB mRNA (PMID 30517762)
- [Carbon Tetrachloride co-treated with Ethanol] results in increased expression of CD300LF mRNA (PMID 30517762)
- [Ethanol co-treated with Diethylhexyl Phthalate] results in increased expression of CD36 mRNA (PMID 32325186)
- [perfluorooctane sulfonic acid co-treated with Ethanol] results in increased expression of CD36 mRNA (PMID 40347464)
- Rosiglitazone inhibits the reaction [Ethanol results in decreased expression of CD36 mRNA] (PMID 22173916)
- [Zinc deficiency co-treated with Ethanol] results in increased expression of CD36 mRNA (PMID 24155903)
- [Carbon Tetrachloride co-treated with Ethanol] results in decreased expression of CD59A mRNA (PMID 30517762)
- [Carbon Tetrachloride co-treated with Ethanol] results in increased expression of CD63 mRNA (PMID 30517762)
- [Fructose co-treated with Ethanol] results in increased expression of CD68 mRNA (PMID 26858005)
- [Carbon Tetrachloride co-treated with Ethanol] results in increased expression of CD9 mRNA (PMID 30517762)
- [Carbon Tetrachloride co-treated with Ethanol] results in increased expression of CD93 mRNA (PMID 30517762)
- Ethanol affects the expression of and affects the splicing of CDC42SE2 mRNA (PMID 30319688)
- MIR34A mRNA affects the reaction [Ethanol results in increased expression of CDH1 mRNA] (PMID 35038560)
- MIR34A mRNA affects the reaction [Ethanol results in increased expression of CDH1 protein] (PMID 35038560)
- Ethanol promotes the reaction [Galactose results in decreased expression of CDH5 protein] (PMID 33516661)
- Ethanol promotes the reaction [lipopolysaccharide, E coli O55-B5 results in decreased expression of CDH5 protein] (PMID 33516661)
- Ethanol affects the expression of and affects the splicing of CDIP1 mRNA (PMID 30319688)
- [Carbon Tetrachloride co-treated with Ethanol] results in increased expression of CDK1 mRNA (PMID 30517762)
- Ethanol affects the expression of and affects the splicing of CDK14 mRNA (PMID 30319688)
- Ethanol affects the expression of and affects the splicing of CDK19 mRNA (PMID 30319688)
- CNR1 protein affects the reaction [Ethanol results in increased activity of CDK5 protein] (PMID 30143782)
- CNR1 protein affects the reaction [[Ethanol results in increased activity of CDK5 protein] which results in increased degradation of CDK5R1 protein] (PMID 30143782)
- [Ethanol results in increased activity of CDK5 protein] which results in increased degradation of CDK5R1 protein (PMID 30143782)
- quinoline-val-asp(OMe)-CH2-OPH inhibits the reaction [Ethanol results in increased activity of CDK5 protein] (PMID 30143782)
- quinoline-val-asp(OMe)-CH2-OPH inhibits the reaction [[Ethanol results in increased activity of CDK5 protein] which results in increased degradation of CDK5R1 protein] (PMID 30143782)
- Rimonabant inhibits the reaction [Ethanol results in increased activity of CDK5 protein] (PMID 30143782)
- Rimonabant inhibits the reaction [[Ethanol results in increased activity of CDK5 protein] which results in increased degradation of CDK5R1 protein] (PMID 30143782)
- NFATC4 protein affects the reaction [Ethanol results in increased expression of CDKN1A mRNA] (PMID 34192554)
- NFATC4 protein affects the reaction [Ethanol results in increased expression of CDKN1A protein] (PMID 34192554)
- PPARA protein affects the reaction [NFATC4 protein affects the reaction [Ethanol results in increased expression of CDKN1A protein]] (PMID 34192554)
- pterostilbene inhibits the reaction [Ethanol results in increased expression of CDKN1A protein] (PMID 34405320)
- SESN2 protein promotes the reaction [pterostilbene inhibits the reaction [Ethanol results in decreased expression of CDKN1A protein]] (PMID 34405320)
- NFATC4 protein affects the reaction [Ethanol results in increased expression of CDKN2A mRNA] (PMID 34192554)
- NFATC4 protein affects the reaction [Ethanol results in increased expression of CDKN2A protein] (PMID 34192554)
- PPARA protein affects the reaction [NFATC4 protein affects the reaction [Ethanol results in increased expression of CDKN2A protein]] (PMID 34192554)
- pterostilbene inhibits the reaction [Ethanol results in increased expression of CDKN2A protein] (PMID 34405320)
- SESN2 protein promotes the reaction [pterostilbene inhibits the reaction [Ethanol results in decreased expression of CDKN2A protein]] (PMID 34405320)
- CDON gene mutant form results in increased susceptibility to Ethanol (PMID 24244464)
- PTCH1 gene affects the reaction [CDON gene mutant form results in increased susceptibility to Ethanol] (PMID 24244464)
- Vitamin E inhibits the reaction [Ethanol results in decreased activity of CEBPA protein] (PMID 16737972)
- Vitamin E inhibits the reaction [Ethanol results in decreased expression of CEBPA protein] (PMID 16737972)
- Ethanol affects the expression of and affects the splicing of CELF1 mRNA (PMID 30319688)
- Ethanol affects the expression of and affects the splicing of CELF2 mRNA (PMID 30319688)
- Ethanol affects the expression of and affects the splicing of CELF3 mRNA (PMID 30319688)
- Ethanol affects the expression of and affects the splicing of CELF5 mRNA (PMID 30319688)
- PER1 gene mutant form inhibits the reaction [Ethanol results in increased expression of CFD mRNA] (PMID 24144995)
- Ethanol affects the expression of and affects the splicing of CFL1 mRNA (PMID 30319688)
- [Carbon Tetrachloride co-treated with Ethanol] results in increased expression of CFTR mRNA (PMID 30517762)
- Ethanol affects the expression of and affects the splicing of CHAT mRNA (PMID 30319688)
- Ethanol promotes the reaction [Dietary Fats results in decreased expression of CHAT mRNA] (PMID 35863473)
- Ethanol affects the expression of and affects the splicing of CHD3 mRNA (PMID 30319688)
- Ethanol affects the expression of and affects the splicing of CHD5 mRNA (PMID 30319688)
- [Carbon Tetrachloride co-treated with Ethanol] results in increased expression of CHIL3 mRNA (PMID 30517762)
- Ethanol affects the expression of and affects the splicing of CHN1 mRNA (PMID 30319688)
- Ethanol affects the expression of and affects the splicing of CHORDC1 mRNA (PMID 30319688)
- Ethanol affects the expression of and affects the splicing of CHP1 mRNA (PMID 30319688)
- CHRNA5 protein affects the susceptibility to Ethanol (PMID 29944862)
- Ethanol affects the expression of and affects the splicing of CHTOP mRNA (PMID 30319688)
- CIRBP gene mutant form inhibits the reaction [Ethanol results in increased expression of IL1B protein] (PMID 24223948)
- CIRBP gene mutant form inhibits the reaction [Ethanol results in increased expression of TNF mRNA] (PMID 24223948)
- CIRBP gene mutant form inhibits the reaction [Ethanol results in increased expression of TNF protein] (PMID 24223948)
- CIRBP gene mutant form results in decreased susceptibility to Ethanol (PMID 24223948)
- sodium propionate inhibits the reaction [Ethanol results in decreased expression of CLDN1 protein] (PMID 35639301)
- [Carbon Tetrachloride co-treated with Ethanol] results in increased expression of CLEC12A mRNA (PMID 30517762)
- Ethanol affects the expression of and affects the splicing of CLEC16A mRNA (PMID 30319688)
- [Carbon Tetrachloride co-treated with Ethanol] results in increased expression of CLEC4N mRNA (PMID 30517762)
- [Carbon Tetrachloride co-treated with Ethanol] results in increased expression of CLEC5A mRNA (PMID 30517762)
- [Carbon Tetrachloride co-treated with Ethanol] results in increased expression of CLEC7A mRNA (PMID 30517762)
- CLIC4 protein affects the susceptibility to Ethanol (PMID 22239914)
- Ethanol affects the expression of and affects the splicing of CLSTN3 mRNA (PMID 30319688)
- Ethanol affects the expression of and affects the splicing of CLTC mRNA (PMID 30319688)
- Ethanol affects the expression of and affects the splicing of CNBP mRNA (PMID 30319688)
- AM 251 inhibits the reaction [Ethanol results in increased expression of CNR1 mRNA] (PMID 28095641)
- AM6545 affects the reaction [Ethanol affects the expression of CNR1 protein] (PMID 39251147)
- CNR1 gene mutant form affects the reaction [[Ethanol co-treated with Thioacetamide] results in increased expression of NOS2 mRNA] (PMID 21863215)
- CNR1 gene mutant form affects the reaction [[Ethanol co-treated with Thioacetamide] results in increased expression of TNF mRNA] (PMID 21863215)
- CNR1 gene mutant form inhibits the reaction [[Ethanol co-treated with Thioacetamide] results in increased expression of COL1A1 mRNA] (PMID 21863215)
- CNR1 gene mutant form inhibits the reaction [[Ethanol co-treated with Thioacetamide] results in increased expression of MMP2 mRNA] (PMID 21863215)
- CNR1 gene mutant form inhibits the reaction [[Ethanol co-treated with Thioacetamide] results in increased expression of MMP3 mRNA] (PMID 21863215)
- CNR1 gene mutant form inhibits the reaction [[Ethanol co-treated with Thioacetamide] results in increased expression of TGFB1 mRNA] (PMID 21863215)
- CNR1 gene mutant form inhibits the reaction [[Ethanol co-treated with Thioacetamide] results in increased expression of TIMP1 mRNA] (PMID 21863215)
- CNR1 gene mutant form inhibits the reaction [Ethanol results in increased abundance of Bile Acids and Salts] (PMID 23894352)
- CNR1 protein affects the reaction [Ethanol results in decreased expression of RAC1 protein] (PMID 30143782)
